# SATB1
Type: protein
Organism: Homo sapiens
Identifier: Q01826
Protein name: DNA-binding protein SATB1

Targets:
SATB1 increases the expression of CD52 by transcriptional regulation (indirect). PMID 17343824
SATB1 increases the expression of IGFBP2 by transcriptional regulation (indirect). PMID 17343824
SATB1 increases the expression of SPARC by transcriptional regulation (indirect). PMID 17343824
SATB1 increases the expression of TAF11 by transcriptional regulation (indirect). PMID 17343824
SATB1 represses the expression of AREG by transcriptional regulation (indirect). PMID 17343824
SATB1 represses the expression of HSPA6 by transcriptional regulation (indirect). PMID 17343824
SATB1 represses the expression of IL23A by transcriptional regulation (indirect). PMID 17343824
SATB1 represses the expression of MYB by transcriptional regulation (indirect). PMID 17343824
SATB1 represses the expression of MYC by transcriptional regulation (indirect). PMID 23563689
SATB1 represses the expression of NUMB by transcriptional regulation (indirect). PMID 23563689